superpathway of glycolysis, pyruvate dehydrogenase, TCA, and glyoxylate bypass (part 1 of 2)

Organisms with evidence: Escherichia coli K-12 substr. MG1655
Source: MetaCyc
The source copy stores no step order; order and directions below are inferred from shared metabolites.

Reactions in order (part 1 of 2):
1. β-D-fructose 1,6-bisphosphate + H2O => β-D-fructofuranose 6-phosphate + phosphate (EC 3.1.3.11; F16BDEPHOS-RXN)
   enzyme: fructose-1,6-bisphosphatase [Arabidopsis thaliana], encoded by FINS1 (At1g43670); located in cytoplasm, nucleus
   enzyme: fructose-1,6-bisphosphatase [Escherichia coli], encoded by fbp (b4232); cofactors: Mg2+; activated by sulfate, citrate, phosphoenolpyruvate; inhibited by β-D-glucose 6-phosphate, β-D-fructose 2,6-bisphosphate (competitive), phosphoenolpyruvate, AMP (noncompetitive); located in cytosol
   enzyme: fructose-1,6-bisphosphatase [Homo sapiens], encoded by FBP1 (P09467), FBP2 (O00757)
   enzyme: fructose 1,6-bisphosphatase [Synechocystis sp. PCC 6803], encoded by slr2094; inhibited by AMP
   enzyme: fructose-1,6-bisphosphatase [Escherichia coli], encoded by glpX (b3925); cofactors: Mn2+; activated by phosphoenolpyruvate; inhibited by phosphate (competitive), ADP, Li+; located in cytosol
   enzyme: fructose 1,6-bisphosphatase [Arabidopsis thaliana], encoded by HCEF1 (At3g54050); located in chloroplast stroma, chloroplast
   enzyme: fructose-1,6-biphosphate phosphatase [Escherichia coli], encoded by phoA (b0383); located in periplasm (sensu Gram-negative Bacteria)
   enzyme: fructose 1,6-bisphosphatase [Escherichia coli], encoded by ybhA (b0766); cofactors: Mg2+; located in cytosol
   enzyme: fructose-1,6-bisphosphatase [Escherichia coli], encoded by yggF (b2930); cofactors: Mn2+; activated by L-dithiothreitol; inhibited by phosphate, Li+, potassium chloride, ATP; located in cytosol
   enzyme: fructose 1,6-bisphosphatase [Synechocystis sp. PCC 6803], encoded by fbp (slr0952)
   follows step 3
2. α-D-glucose 6-phosphate <=> β-D-fructofuranose 6-phosphate (EC 5.3.1.9; PGLUCISOM-RXN)
   enzyme: phosphoglucose isomerase [Arabidopsis thaliana], encoded by PGI1 (At4g24620); located in plastid
   enzyme: glucose-6-phosphate isomerase [Escherichia coli], encoded by pgi (b4025); inhibited by phosphoenolpyruvate (competitive), D-gluconate 6-phosphate; located in cytosol
   enzyme: phosphohexose isomerase, gene not recorded; inhibited by Hg2+, Ni2+, Sr2+, Zn2+, Cd2+, D-gluconate 6-phosphate (competitive), D-ribulose 5-phosphate (competitive), D-ribose 5-phosphate (competitive)
   enzyme: glucose-6-phosphate isomerase [Saccharomyces cerevisiae], encoded by PGI1 (YBR196C)
   enzyme: glucose-6-phosphate isomerase, gene not recorded (protein cytosolic glucose-6-phosphate isomerase)
   enzyme: glucose-6-phosphate isomerase [Spinacia oleracea], encoded by GPIS; located in cytoplasm
   enzyme: glucose-6-phosphate isomerase [Bifidobacterium bifidum], encoded by pgi
   enzyme: glucose-6-phosphate isomerase [Sulfolobus tokodaii], encoded by ST0242 (STK_02420)
   enzyme: glucose-6-phosphate isomerase [Lactobacillus fermentum], encoded by fruI (Q83XM3)
   enzyme: glucose-6-phosphate isomerase [Lactococcus lactis], encoded by pgi (LL2168)
   enzyme: glucose-6-phosphate isomerase [Homo sapiens], encoded by GPI (P06744)
   enzyme: glucose-6-phosphate isomerase [Mycoplasma pneumoniae], encoded by pgi (MPN_250); located in cytosol
   enzyme: glucose-6-phosphate isomerase [Giardia intestinalis], encoded by GL50803_9115 (E2RTY6)
   enzyme: glucose-6-phosphate isomerase [Pyrococcus furiosus], encoded by pgiA (PF0196)
   enzyme: glucose-6-phosphate isomerase [Thermotoga maritima], encoded by pgi (TM_1385)
   enzyme: glucose-6-phosphate isomerase [Mycobacterium tuberculosis], encoded by pgi (Rv0946c); located in inner membrane (sensu Actinobacteria), cytosol
3. ATP + β-D-fructofuranose 6-phosphate => H+ + ADP + β-D-fructose 1,6-bisphosphate (EC 2.7.1.11; 6PFRUCTPHOS-RXN)
   enzyme: 6-phosphofructose kinase [Escherichia coli], encoded by pfkA (Z5460)
   enzyme: 6-phosphofructokinase, gene not recorded (protein cytosolic 6-phosphofructokinase); inhibited by ATP
   enzyme: 6-phosphofructokinase [Homo sapiens], encoded by PFKP (Q01813), PFKM (P08237), PFKL (P17858); located in cytosol
   enzyme: 6-phosphofructokinase, gene not recorded (protein 6-phosphofructokinase subunit); activated by citrate (allosteric), β-D-fructofuranose 6-phosphate (allosteric); inhibited by 3-phospho-D-glycerate, phosphoenolpyruvate, 2-phospho-D-glycerate, ATP, ADP (competitive), sodium sulfate, ADP (uncompetitive)
   enzyme: phosphofructokinase [Thermotoga maritima], encoded by pfkA (TM_0209)
   enzyme: 6-phosphofructokinase, gene not recorded (protein plastidic 6-phosphofructokinase); activated by phosphate; inhibited by 2-phospho-D-glycerate, 2-phosphoglycolate, phosphoenolpyruvate, 3-phospho-D-glyceroyl phosphate, ADP
   enzyme: 6-phosphofructokinase [Mycoplasma pneumoniae], encoded by pfkA (MPN_302)
   enzyme: 6-phosphofructokinase [Escherichia coli], encoded by pfkA (b3916); cofactors: Mg2+; activated by GDP (allosteric), β-D-fructofuranose 6-phosphate, ADP (allosteric); inhibited by phosphoenolpyruvate (allosteric); located in cytosol
   enzyme: 6-phosphofructokinase, gene not recorded (protein cytosolic 6-phosphofructokinase); inhibited by 3-phospho-D-glyceroyl phosphate, 2-phosphoglycolate, ADP, phosphoenolpyruvate
   enzyme: phosphofructokinase [Saccharomyces cerevisiae], encoded by PFK1 (YGR240C) + PFK2 (YMR205C); located in cytosol, mitochondrial outer membrane, mitochondrion, cytoplasm
   enzyme: 6-phosphofructokinase [Escherichia coli], encoded by pfkB (b1723); cofactors: Mg2+; activated by PTSH-MONOMER (allosteric); inhibited by β-D-fructose 1,6-bisphosphate (competitive), phosphate, ATP (allosteric), K+; located in cytosol
   enzyme: 6-phosphofructokinase, gene not recorded (protein chloroplastic 6-phosphofructokinase); inhibited by ATP, 2-phosphoglycolate, 3-phospho-D-glycerate, 2-phospho-D-glycerate, phosphoenolpyruvate
   enzyme: 6-phosphofructokinase [Lactococcus lactis], encoded by pfkA (P0DOB6)
   follows step 1
4. β-D-fructose 1,6-bisphosphate <=> glycerone phosphate + D-glyceraldehyde 3-phosphate (EC 4.1.2.13; F16ALDOLASE-RXN)
   enzyme: fructose-1,6-bisphosphate aldolase, gene not recorded (protein cytosolic fructose-bisphosphate aldolase)
   enzyme: D-fructose-1,6-bisphosphate D-glyceraldehyde-3-phosphate-lyase (glycerone-phosphate-forming) [Methanocaldococcus jannaschii], encoded by MJ1585
   enzyme: fructose-1,6-bisphosphate aldolase, gene not recorded (protein fructose-1,6-bisphosphate aldolase subunit); inhibited by D-ribose 5-phosphate (competitive), AMP (competitive), ADP (competitive), ATP
   enzyme: fructose bisphosphate aldolase, gene not recorded (protein fructose bisphosphate aldolase subunit); inhibited by EDTA
   enzyme: fructose-bisphosphate aldolase [Homo sapiens], encoded by ALDOC (P09972), ALDOA (P04075)
   enzyme: fructose-1,6-bisphosphate aldolase [Spinacia oleracea], encoded by FBA2 (P16096); located in chloroplast
   enzyme: fructose-1,6-bisphosphate aldolase, gene not recorded; activated by D-ribose 5-phosphate; inhibited by L-dehydro-ascorbate, phosphoenolpyruvate, D-gluconate 6-phosphate
   enzyme: fructose-bisphosphate aldolase, gene not recorded
   enzyme: fructose bisphosphate aldolase [Escherichia coli], encoded by fbaA (b2925); cofactors: Zn2+; activated by ammonium, K+; inhibited by Ni2+, EDTA; located in cell wall (sensu Gram-negative Bacteria), inner membrane (sensu Gram-negative Bacteria), cytosol
   enzyme: fructose-1,6-bisphosphate aldolase [Methanocaldococcus jannaschii], encoded by aroA' (MJ0400)
   enzyme: fructose-bisphosphate aldolase, gene not recorded; cofactors: Zn2+
   enzyme: fructose-1,6-bisphosphate aldolase [Spinacia oleracea], encoded by FBA1 (P29356); located in cytosol
   enzyme: fructose-bisphosphate aldolase [Escherichia coli], encoded by fbaB (b2097); activated by citrate; inhibited by borohydride (irreversible); located in cytosol
   enzyme: fructose-1,6-bisphosphate aldolase [Pyrococcus furiosus], encoded by fba (PF1956); activated by citrate
   enzyme: D-fructose 1,6-bisphosphate aldolase, gene not recorded (protein fructose-1,6-biphosphate aldolase); inhibited by glycerone phosphate (competitive)
   enzyme: fructose-bisphosphate aldolase [Mycoplasma pneumoniae], encoded by fba (MPN_025)
   enzyme: fructose-bisphosphate aldolase [Homo sapiens], encoded by ALDOB (P05062); located in cytoplasm
   enzyme: fructose-bisphosphate aldolase [Enterococcus faecalis], encoded by fba
   enzyme: fructose-bisphosphate aldolase [Synechocystis sp. PCC 6803], encoded by fbaA (sll0018), fbaB (slr0943)
5. glycerone phosphate <=> D-glyceraldehyde 3-phosphate (EC 5.3.1.1; TRIOSEPISOMERIZATION-RXN)
   enzyme: triosephosphate isomerase [Lactococcus lactis], encoded by tpiA (LL1134)
   enzyme: D-glyceraldehyde-3-phosphate aldose-ketose-isomerase [Methanocaldococcus jannaschii], encoded by tpiA (MJ1528)
   enzyme: triosephosphate isomerase [Lactobacillus delbrueckii], encoded by tpiA (O32757)
   enzyme: triose phosphate isomerase, gene not recorded (protein cytosolic triose phosphate isomerase); inhibited by β-D-fructose 1,6-bisphosphate, 2-phosphoglycolate, succinate, ATP, citrate, 2-phospho-D-glycerate (competitive), 2,3-diphospho-D-glycerate (competitive), β-D-glucose 6-phosphate, β-D-fructofuranose 6-phosphate, 3-phospho-D-glycerate (competitive), α-D-glucopyranose 1-phosphate, phosphoenolpyruvate (competitive), chloroacetol-phosphate (irreversible)
   enzyme: triosephosphate isomerase [Methanothermobacter thermautotrophicus], encoded by tpiA (MTH_1041)
   enzyme: triosephosphate isomerase [Thermotoga maritima], encoded by pgk (TM_0689); located in cytosol
   enzyme: triosephosphate isomerase [Synechocystis sp. PCC 6803], encoded by tpiA (Q95554)
   enzyme: triosephosphate isomerase [Homo sapiens], encoded by TPI1 (P60174)
   enzyme: triose phosphate isomerase [Pyrococcus woesei], encoded by tpiA (P62003)
   enzyme: triosephosphate isomerase [Mycoplasma pneumoniae], encoded by tpiA (MPN_629)
   enzyme: triosephosphate isomerase, gene not recorded (protein cytosolic triosephosphate isomerase); inhibited by iodoacetate, arsenate (competitive), 2-phosphoglycolate (competitive), copper sulfate, p-hydroxymercuribenzoate
   enzyme: triose-phosphate isomerase [Arabidopsis thaliana], encoded by CTIMC (At3g55440); inhibited by glutathione disulfide
   enzyme: triosephosphate isomerase, gene not recorded (protein plastidic triosephosphate isomerase); inhibited by p-hydroxymercuribenzoate, copper sulfate, iodoacetate, arsenate (competitive), 2-phospho-D-glycerate (competitive)
   enzyme: triose-phosphate isomerase [Escherichia coli], encoded by tpiA (b3919); inhibited by 2-phosphoglycolate (competitive); located in cytosol
6. D-glyceraldehyde 3-phosphate + phosphate + NAD+ <=> H+ + 3-phospho-D-glyceroyl phosphate + NADH (EC 1.2.1.12; GAPOXNPHOSPHN-RXN)
   enzyme: glyceraldehyde-3-phosphate dehydrogenase [Thermotoga maritima], encoded by gap (TM_0688); inhibited by L-glyceraldehyde 3-phosphate (allosteric), arsenate (allosteric), D-glyceraldehyde 3-phosphate (allosteric); located in cytosol
   enzyme: NAD-dependent glyceraldehyde-3-phosphate dehydrogenase [Pinus sylvestris], encoded by GapCp1 (O65876); located in chloroplast
   enzyme: glyceraldehyde-3-phosphate dehydrogenase [Mycoplasma pneumoniae], encoded by gapA (MPN_430); located in cytosol
   enzyme: glyceraldehyde 3-phosphate dehydrogenase [Arabidopsis thaliana], encoded by GapA-1 (At3g26650)
   enzyme: NAD+-dependent glyceraldehyde-3-phosphate dehydrogenase [Streptococcus mutans], encoded by gapC (Q8DVV3); inhibited by NADH (competitive), β-D-fructose 1,6-bisphosphate (competitive), cyclic-AMP (competitive), AMP (competitive), ADP (competitive), ATP (competitive), phosphoenolpyruvate (noncompetitive)
   enzyme: glyceraldehyde 3-phosphate dehydrogenase [Solanum tuberosum], encoded by GAPC (Q8LK04)
   enzyme: glyceraldehyde-3-phosphate dehydrogenase, gene not recorded (protein GAP)
   enzyme: glyceraldehyde-3-phosphate dehydrogenase [Lactobacillus delbrueckii], encoded by gap (O32755)
   enzyme: glyceraldehyde-3-phosphate dehydrogenase [Escherichia coli], encoded by gapA (b1779); activated by arsenate; inhibited by iodoacetate; located in cytosol
   enzyme: glyceraldehyde 3-phosphate dehydrogenase, gene not recorded (protein glyceraldehyde 3-phosphate dehydrogenase subunit); inhibited by Cu2+, Hg2+, p-chloromercuribenzoate, iodoacetamide
   enzyme: glyceraldehyde-3-phosphate dehydrogenase [Ogataea angusta], encoded by GPD (HPODL_04957)
   enzyme: glyceraldehyde-3-phosphate dehydrogenase [Homo sapiens], encoded by GAPDHS (HSD-35)
   enzyme: NAD-dependent glyceraldehyde-3-phosphate dehydrogenase, gene not recorded; inhibited by NADH (competitive), 2,3-diphospho-D-glycerate (competitive)
   enzyme: glyceraldehyde-3-phosphate dehydrogenase [Homo sapiens], encoded by GAPDH (CDABP0047); located in cytoplasm
   enzyme: glyceraldehyde-3-phosphate dehydrogenase [Bacillus coagulans], encoded by gap
   follows step 4
7. 3-phospho-D-glyceroyl phosphate + ADP <=> 3-phospho-D-glycerate + ATP (EC 2.7.2.3; PHOSGLYPHOS-RXN)
   enzyme: phosphoglycerate kinase [Homo sapiens], encoded by PGK2 (P07205); located in cytosol
   enzyme: phosphoglycerate kinase [Escherichia coli], encoded by pgk (b2926); cofactors: Mg2+; located in cytosol
   enzyme: phosphoglycerate kinase [Candida boidinii], encoded by PGK (Q5KTR2)
   enzyme: phosphoglycerate kinase [Thermotoga maritima], encoded by pgk (TM_0689); located in cytosol
   enzyme: 3-phosphoglycerate kinase, gene not recorded (protein cytosolic 3-phosphoglycerate kinase); inhibited by ATP
   enzyme: phosphoglycerate kinase [Mycoplasma pneumoniae], encoded by pgk (MPN_429); located in cytosol
   enzyme: phosphoglycerate kinase [Homo sapiens], encoded by PGK1 (MIG10)
   enzyme: 3-phosphoglycerate kinase [Spinacia oleracea], encoded by PGK1 (P29409); inhibited by ATP; located in chloroplast
   enzyme: phosphoglycerate kinase [Lactobacillus delbrueckii], encoded by pgk (O32756)
   enzyme: phosphoglycerate kinase [Synechocystis sp. PCC 6803], encoded by pgk; located in cytosol
8. 3-phospho-D-glycerate <=> 2-phospho-D-glycerate (EC 5.4.2.12; 3PGAREARR-RXN)
   enzyme: 2,3-bisphosphoglycerate-independent phosphoglycerate mutase [Escherichia coli], encoded by gpmM (b3612); cofactors: Mn2+; located in cytosol
   enzyme: 2,3-bisphosphoglycerate-independent phosphoglycerate mutase [Mycoplasma pneumoniae], encoded by pgmI (MPN_628)
   enzyme: phosphoglycerate mutase [Methanothermobacter thermautotrophicus], encoded by apgM1 (MTH_1591), apgM2 (MTH_418)
   enzyme: 2,3-bisphosphoglycerate-independent phosphoglycerate mutase [Methanocaldococcus jannaschii], encoded by apgM1 (MJ1612); activated by Mg2+ (allosteric)
   enzyme: 2,3-bisphosphoglycerate-dependent phosphoglycerate mutase [Zea mays], encoded by PGAM-i (P30792); located in cytosol
   enzyme: phosphoglycerate mutase [Synechococcus elongatus], encoded by pgam1 (Q31R02)
   enzyme: 2,3-bisphosphoglycerate-independent phosphoglycerate mutase [Pyrococcus furiosus], encoded by pgm
9. 3-phospho-D-glycerate <=> 2-phospho-D-glycerate (EC 5.4.2.11; RXN-15513)
   enzyme: 2,3-bisphosphoglycerate-dependent phosphoglycerate mutase [Saccharomyces cerevisiae], encoded by GPM1 (YKL152C); cofactors: 2,3-diphospho-D-glycerate
   enzyme: 2,3-bisphosphoglycerate-dependent phosphoglycerate mutase [Homo sapiens], encoded by BPGM (P07738), PGAM2 (P15259); cofactors: 2,3-diphospho-D-glycerate
   enzyme: 2,3-bisphosphoglycerate-dependent phosphoglycerate mutase [Homo sapiens], encoded by PGAM1 (CDABP0006); cofactors: 2,3-diphospho-D-glycerate; located in cytosol
   enzyme: phosphoglycerate mutase [Escherichia coli], encoded by gpmA (b0755); cofactors: 2,3-diphospho-D-glycerate; inhibited by vanadate, phosphate, K+; located in cytosol
   enzyme: 2,3-bisphosphoglycerate-dependent phosphoglycerate mutase [Thermotoga maritima], encoded by apgM (TM_1774); cofactors: 2,3-diphospho-D-glycerate
   follows step 7
10. 2-phospho-D-glycerate <=> phosphoenolpyruvate + H2O (EC 4.2.1.11; 2PGADEHYDRAT-RXN)
   enzyme: phosphoglycerate enolase [Homo sapiens], encoded by ENO2 (P09104), ENO3 (P13929), ENO1 (P06733); located in cytosol
   enzyme: enolase [Pyrococcus furiosus], encoded by eno (PF0215); cofactors: Mn2+, Mg2+; inhibited by citrate (competitive), D-threo-isocitrate
   enzyme: enolase [Saccharomyces cerevisiae], encoded by ENO2 (YHR174W)
   enzyme: enolase, gene not recorded (protein cytosolic enolase); activated by Mg2+; inhibited by diphosphate (competitive), Ni2+ (competitive), 2-phosphoglycolate (competitive), fluoride, Ca2+ (noncompetitive)
   enzyme: enolase, gene not recorded (protein Eno); cofactors: Mg2+; inhibited by phosphate (competitive), fluoride (competitive)
   enzyme: enolase [Hevea brasiliensis], encoded by ENO1 (Q9LEJ0)
   enzyme: enolase [Synechococcus elongatus], encoded by eno (Synpcc7942_0639)
   enzyme: enolase, gene not recorded
   enzyme: phosphopyruvate hydratase [Methanothermobacter thermautotrophicus], encoded by eno (MTH_43)
   enzyme: enolase [Escherichia coli], encoded by eno (b2779); cofactors: Mg2+; inhibited by fluoride; located in cytosol, extracellular space, cytoskeleton
   enzyme: enolase [Streptococcus mutans], encoded by eno (SMU_1247); activated by Mg2+ (allosteric); inhibited by fluoride (competitive), fluoride (noncompetitive), acidulated phosphate fluoride (competitive)
   enzyme: enolase [Mycoplasma pneumoniae], encoded by eno (MPN_606)
   enzyme: enolase [Lactobacillus plantarum], encoded by eno (Q5NJY7)
   enzyme: enolase [Arabidopsis thaliana], encoded by LOC2 (At2g36530); located in cytoplasm
   enzyme: enolase, gene not recorded (protein plastidic enolase); activated by Mg2+; inhibited by Ca2+ (competitive), 2-phosphoglycolate (competitive), diphosphate (competitive), fluoride, Ni2+ (competitive)
   enzyme: enolase [Thermotoga maritima], encoded by eno; located in cytosol
   enzyme: enolase [Methylobacterium extorquens], encoded by eno
   follows step 8

Identifier: GLYCOLYSIS-TCA-GLYOX-BYPASS
Pathway class: Generation of Precursor Metabolites and Energy
Sub-pathways: superpathway of glyoxylate bypass and TCA; glycolysis I (from glucose 6-phosphate)
Expected taxonomic range: Bacteria
Key reactions: isocitrate lyase; malate synthase G; 2-oxoglutarate dehydrogenase complex; isocitrate lyase; malate synthase G; 2-oxoglutarate dehydrogenase complex
